Metabolic pathways (SABIO-RK pathway) (part 1 of 16)

1. H2O + Nitric oxide + Oxidized azurin <-> 2 H+ + Nitrite + Reduced azurin
2. 2 Nitric oxide + Reduced acceptor <-> H2O + Nitrous oxide + Acceptor
3. H2O + Ferricytochrome c + Nitric oxide <-> 2 H+ + Ferrocytochrome c + Nitrite
4. H+ + NADPH + 2 Nitric oxide <-> H2O + NADP+ + Nitrous oxide
   nitric oxide reductase (cytochrome c) (EC 1.7.2.5): Fusarium oxysporum CYP55A1 (P23295)
   inhibitors (-): Cl-
5. 3 NAD+ + H2O + Ammonium hydroxide <-> 3 NADH + 3 H+ + Nitrite
6. H2O + 3 NADP+ + Ammonium hydroxide <-> 3 H+ + 3 NADPH + Nitrite
7. NAD+ + 1,6-Dihydroxy-cis-2,4-cyclohexadiene-1-carboxylic acid <-> NADH + H+ + CO2 + Catechol
8. NADPH + O2 + Campesterol <-> H2O + NADP+ + 22alpha-Hydroxy-campesterol
   With NADH or NADPH as one donor, and incorporation of one atom of oxygen (EC 1.14.13): Arabidopsis thaliana CYP90B1 (O64989)
9. NADPH + O2 + Campestanol <-> H2O + NADP+ + 6-Deoxocathasterone
   With NADH or NADPH as one donor, and incorporation of one atom of oxygen (EC 1.14.13): Arabidopsis thaliana CYP90B1 (O64989)
10. H2O + Chlorophyll b <-> Phytol + Chlorophyllide b
   chlorophyllase (EC 3.1.1.14): Triticum aestivum
11. H+ + NADPH + O2 + Abietadienol <-> 2 H2O + NADP+ + Abietadienal
   abietadienol hydroxylase (EC 1.14.14.145): Pinus taeda CYP720B1 (Q50EK6)
12. H2O + 2-Hydroxyhexa-2,4-dienoate <-> 4-Hydroxy-2-oxohexanoate
   2-oxopent-4-enoate hydratase (EC 4.2.1.80): Burkholderia xenovorans LB400 mhpD (Q13VU0)
   cofactors: Mg2+
13. Diphosphate + N-(5-Phospho-D-ribosyl)anthranilate <-> 5-Phospho-alpha-D-ribose 1-diphosphate + Anthranilate
   anthranilate phosphoribosyltransferase (EC 2.4.2.18): Saccharomyces cerevisiae TRP4 (P07285); Sulfolobus solfataricus
   cofactors: Mg2+
14. Palmitoyl-CoA + 11-cis-Retinol <-> Coenzyme A + 11-cis-Retinyl palmitate
   retinol O-fatty-acyltransferase (EC 2.3.1.76): Gallus gallus
15. NAD+ + Coenzyme A + Butanal <-> NADH + H+ + Butanoyl-CoA
   acetaldehyde dehydrogenase (acetylating) (EC 1.2.1.10): Burkholderia xenovorans LB400 bphI (P51015), bphJ (Q79AF6); Clostridium beijerinckii
   butanal dehydrogenase (EC 1.2.1.57): Clostridium acetobutylicum
16. NADP+ + Coenzyme A + Butanal <-> H+ + NADPH + Butanoyl-CoA
   butanal dehydrogenase (EC 1.2.1.57): Clostridium acetobutylicum
   acetaldehyde dehydrogenase (acetylating) (EC 1.2.1.10): Clostridium beijerinckii
17. NADH + H+ + Butanal <-> NAD+ + 1-Butanol
   alcohol dehydrogenase (EC 1.1.1.1): Coturnix coturnix japonica ADH1 (P19631); Equus caballus P00327; Homo sapiens ADH1B (P00325), ADH1C (P00326), ADH5 (P11766); Macaca mulatta ADH1A (P28469); Mesocricetus auratus; Moraxella sp. P81786; Rattus norvegicus Adh1 (P06757), Adh5 (P12711); Saimiri sciureus; Sulfolobus solfataricus adh (P39462)
   alcohol dehydrogenase (NADP+) (EC 1.1.1.2): Saccharomyces cerevisiae
   aldehyde reductase (EC 1.1.1.21): Candida intermedia
18. H+ + NADPH + Butanal <-> NADP+ + 1-Butanol
   With NAD(+) or NADP(+) as acceptor (EC 1.1.1): Arabidopsis thaliana AKR4C9 (Q0PGJ6), ChlADR1 (Q9FZ42), ChlADR2 (Q9SQR2), SDR2b (Q9ZUH5); Bacillus subtilis yhdN (P80874); Mus musculus Akr1c21 (Q91WR5)
   alcohol dehydrogenase (NADP+) (EC 1.1.1.2): Clostridium acetobutylicum; Escherichia coli yqhD (Q46856); Gallus gallus; Homo sapiens AKR1A1 (P14550); Mus musculus Akr1a1 (Q9JII6); Mycobacterium bovis adhC (P0A4X1); Mycobacterium smegmatis adhc1 (P0CH36); Saccharomyces cerevisiae; Sus scrofa AKR1A1 (P50578)
   prostaglandin-F synthase (EC 1.1.1.188): Bos taurus AKR1C3 (P52897)
   alcohol dehydrogenase (EC 1.1.1.1): Pyrococcus furiosus adhA (O73949)
   aldehyde reductase (EC 1.1.1.21): Candida intermedia; Cryptococcus flavus
19. S-Adenosyl-L-methionine + Selenocysteine <-> S-Adenosyl-L-homocysteine + Se-Methylselenocysteine
   selenocysteine Se-methyltransferase (EC 2.1.1.280): Astragalus bisulcatus
20. Selenocysteine + Reduced acceptor <-> L-Alanine + Acceptor + Selenide
21. Selenocysteine + O-Phosphorylhomoserine <-> Phosphate + Selenocystathionine
22. Selenocysteine + O-Succinylhomoserine <-> Succinate + Selenocystathionine
23. NADP+ + 5-Methyltetrahydrofolate <-> H+ + NADPH + 5,10-Methylenetetrahydrofolate
   methylenetetrahydrofolate reductase [NAD(P)H] (EC 1.5.1.20): Homo sapiens MTHFR (P42898); Saccharomyces cerevisiae MET13 (P53128), MTHFR1 (Q9SE60); Sus scrofa
   cofactors: FAD
24. NAD+ + 5-Methyltetrahydrofolate <-> NADH + H+ + 5,10-Methylenetetrahydrofolate
   methylenetetrahydrofolate reductase [NAD(P)H] (EC 1.5.1.20): Arabidopsis thaliana MTHFR1 (Q9SE60); Escherichia coli metF (P0AEZ1); Leishmania major LMJF_36_6390 (Q4Q0B9); Saccharomyces cerevisiae
   cofactors: FAD
25. L-Homocysteine + 5-Methyltetrahydrofolate <-> L-Methionine + 5,6,7,8-Tetrahydrofolate
   methionine synthase (EC 2.1.1.13): Sus scrofa Q9MYZ4
26. NAD+ + 2 H2O + 3,4-Dihydro-2H-Pyrrole-2-carboxylate <-> NADH + H+ + L-Glutamate
   L-glutamate gamma-semialdehyde dehydrogenase (EC 1.2.1.88): Homo sapiens
27. ATP + Propanoate <-> ADP + Propanoyl phosphate
   butyrate kinase (EC 2.7.2.7): Clostridium butyricum
   propionate kinase (EC 2.7.2.15): Salmonella typhimurium tdcD (O06961)
   acetate kinase (EC 2.7.2.1): Methanosarcina thermophila ackA (P38502)
   cofactors: Mg2+
28. ATP + Coenzyme A + Propanoate <-> Diphosphate + AMP + Propanoyl-CoA
   acetate---CoA ligase (EC 6.2.1.1): Homo sapiens; Methanothermobacter thermautotrophicus; Saccharomyces cerevisiae ACS2 (P52910), ACS1 (Q01574); Salmonella enterica acs (Q8ZKF6)
   propionate---CoA ligase (EC 6.2.1.17): Bos taurus; Ralstonia solanacearum prpE (Q8XZ86); Rattus norvegicus; Salmonella enterica
   3-hydroxypropionyl-CoA synthase (EC 6.2.1.36): Metallosphaera sedula Msed_1456 (A4YGR1)
   inhibitors (-): Butanoate; Octanoate; Salicylate; p-Nitrobenzoate
29. Succinyl-CoA + Propanoate <-> Succinate + Propanoyl-CoA
   succinyl-CoA:acetate CoA-transferase (EC 2.8.3.18): Acetobacter aceti
30. Propanoate + Lactoyl-CoA <-> L-Lactate + Propanoyl-CoA
31. ATP + Coenzyme A + Propanoate <-> ADP + Phosphate + Propanoyl-CoA
32. Acetyl-CoA + Propanoate <-> Acetate + Propanoyl-CoA
   glutaconate CoA-transferase (EC 2.8.3.12): Acidaminococcus fermentans gctA (Q59111), gctB (Q59112)
   succinyl-CoA:acetate CoA-transferase (EC 2.8.3.18): Acetobacter aceti
33. NAD+ + Phenyllactate <-> NADH + H+ + Phenylpyruvate
   L-lactate dehydrogenase (EC 1.1.1.27): Geobacillus stearothermophilus ldh (P00344)
   D-lactate dehydrogenase (EC 1.1.1.28): Lactobacillus delbrueckii subsp. bulgaricus ldhA (P26297); Lactobacillus pentosus P26298; Lactobacillus plantarum ldhD (Q88VJ2)
   With NAD(+) or NADP(+) as acceptor (EC 1.1.1): Clostridium sporogenes fldH (G9EZR6); Lactobacillus confusus P14295; Lactobacillus delbrueckii subsp. bulgaricus hdhA (Q48534)
   diiodophenylpyruvate reductase (EC 1.1.1.96): Bos taurus
34. NADP+ + Phenyllactate <-> H+ + NADPH + Phenylpyruvate
   D-lactate dehydrogenase (EC 1.1.1.28): Lactobacillus leichmannii; Leuconostoc mesenteroides
35. NADP+ + Acyl-[acyl-carrier protein] <-> H+ + NADPH + trans-2,3-Dehydroacyl-[acyl-carrier protein]
36. Acyl-[acyl-carrier protein] + Malonyl-[acyl-carrier protein] <-> CO2 + Holo-[acyl-carrier protein] + 3-Oxoacyl-[acyl-carrier protein]
37. NADP+ + Cholesterol <-> H+ + NADPH + Cholesta-5,7-dien-3beta-ol
   7-dehydrocholesterol reductase (EC 1.3.1.21): Homo sapiens DHCR7 (Q9UBM7)
   inhibitors (-): 1,4-Bis-(2-chlorobenzylaminomethyl)cyclohexane; 4-(2-(4-(4-Cinnamyl)piperazine-7-yl)ethyl)-benzoic acid; Triparanol
38. NADP+ + Cholesterol <-> H+ + NADPH + Desmosterol
39. H+ + NADPH + O2 + Cholesterol <-> H2O + NADP+ + 7alpha-Hydroxycholesterol
   cholesterol 7alpha-monooxygenase (EC 1.14.14.23): Homo sapiens CYP7A1 (P22680); Rattus norvegicus Cyp7a1 (P18125)
40. NAD+ + Cholesterol <-> NADH + H+ + Cholesta-5,7-dien-3beta-ol
41. D-Altronate <-> H2O + 2-Dehydro-3-deoxy-D-gluconate
   L-fuconate dehydratase (EC 4.2.1.68): Xanthomonas campestris XCC4069 (Q8P3K2)
42. NAD+ + D-Altronate <-> NADH + H+ + D-Tagaturonate
43. 2-Amino-2-deoxy-D-gluconate <-> NH3 + 2-Dehydro-3-deoxy-D-gluconate
   glucosaminate ammonia-lyase (EC 4.3.1.9): Escherichia coli trxB (P0A9P4); Pseudomonas fluorescens Q93HX6
   cofactors: Pyridoxal phosphate
44. H2O + Hexadecanoyl-[acp] <-> Palmitate + Holo-[acyl-carrier protein]
45. NAD+ + Hexadecanoyl-[acp] <-> NADH + H+ + trans-Hexadec-2-enoyl-[acp]
   enoyl-[acyl-carrier-protein] reductase (NADH) (EC 1.3.1.9): Spinacia oleracea
46. NADP+ + Hexadecanoyl-[acp] <-> H+ + NADPH + trans-Hexadec-2-enoyl-[acp]
47. Malonyl-[acyl-carrier protein] + Hexadecanoyl-[acp] <-> CO2 + Holo-[acyl-carrier protein] + 3-Oxooctadecanoyl-[acp]
   beta-ketoacyl-acyl-carrier-protein synthase I (EC 2.3.1.41): Mycobacterium tuberculosis kasB (P9WQD7), kasA (P9WQD9)
   inhibitors (-): Thiolactomycin
48. NADP+ + Pyridoxine <-> H+ + NADPH + Pyridoxal
   pyridoxine 4-dehydrogenase (EC 1.1.1.65): Schizosaccharomyces pombe plr1 (O14295)
49. O2 + Pyridoxine <-> H2O2 + Pyridoxal
50. ATP + Pyridoxine <-> ADP + Pyridoxine phosphate
   pyridoxal kinase (EC 2.7.1.35): Homo sapiens PDXK (O00764)
   cofactors: Zn2+
51. Phosphate + Pyridoxine <-> H2O + Pyridoxine phosphate
   pyridoxal phosphatase (EC 3.1.3.74): Homo sapiens PDXP (Q96GD0)
   activators (+): Mg2+
   inhibitors (-): 4-Aminobenzylphosphonate; 4-Nitrophenyl phosphate; Ethylenediaminetetraacetic acid; Phosphate; Pyridoxal; Pyridoxamine phosphate; Zn2+
52. NAD+ + L-Homoserine <-> NADH + H+ + L-Aspartate 4-semialdehyde
53. Acetyl-CoA + L-Homoserine <-> Coenzyme A + O-Acetyl-L-homoserine
   homoserine O-acetyltransferase (EC 2.3.1.31): Acinetobacter baylyi metXS (Q6FEQ3); Haemophilus influenzae metXA (P45131); Leptospira interrogans metXA (Q8F4I0); Saccharomyces cerevisiae MET2 (P08465)
54. ATP + L-Homoserine <-> ADP + O-Phospho-L-homoserine
   homoserine kinase (EC 2.7.1.39): Arabidopsis thaliana HSK (Q8L7R2); Escherichia coli thrB (P00547); Methanocaldococcus jannaschii thrB (Q58504)
   activators (+): K+; Mg2+
   inhibitors (-): 2-Amino-3-(phosphonoethyl)thiopropionate; 2-Amino-5-phosphonovalerate; L-Cysteine; L-Homoserine; L-Threonine; O-Phospho-L-serine
55. Succinyl-CoA + L-Homoserine <-> Coenzyme A + O-Succinyl-L-homoserine
   homoserine O-succinyltransferase (EC 2.3.1.46): Acinetobacter baylyi metXS (Q6FEQ3); Escherichia coli metAS (P07623); Haemophilus influenzae metXA (P45131)
   Acyltransferases (EC 2.3.1): Schizosaccharomyces pombe cys2 (Q10341)
56. NADP+ + L-Homoserine <-> H+ + NADPH + L-Aspartate 4-semialdehyde
   homoserine dehydrogenase (EC 1.1.1.3): Arabidopsis thaliana AKHSDH2 (O81852), AKHSDH1 (Q9SA18); Escherichia coli thrA (P00561); Saccharomyces cerevisiae
   activators (+): Alanine; Cysteine; Isoleucine; Serine; Valine
   inhibitors (-): Cysteine; L-Lysine; L-Threonine; Leucine; Threonine
57. L-Tryptophan + O2 + Tetrahydrobiopterin <-> H2O + 6,7-Dihydrobiopterin + 5-Hydroxy-L-tryptophan
   tryptophan 5-monooxygenase (EC 1.14.16.4): Homo sapiens TPH1 (P17752), TPH2 (Q8IWU9); Oryctolagus cuniculus TPH1 (P17290)
   inhibitors (-): L-Phenylalanine
   cofactors: Fe2+
58. L-Tyrosine + O2 + Tetrahydrobiopterin <-> H2O + 6,7-Dihydrobiopterin + L-Dopa
   tyrosine 3-monooxygenase (EC 1.14.16.2): Rattus norvegicus Th (P04177)
59. L-Phenylalanine + O2 + Tetrahydrobiopterin <-> H2O + L-Tyrosine + 6,7-Dihydrobiopterin
   phenylalanine 4-monooxygenase (EC 1.14.16.1): Homo sapiens PAH (P00439)
   tryptophan 5-monooxygenase (EC 1.14.16.4): Homo sapiens TPH1 (P17752), TPH2 (Q8IWU9); Oryctolagus cuniculus TPH1 (P17290)
   cofactors: Fe2+
60. L-Tyrosine + O2 + Tetrahydrobiopterin <-> L-Dopa + 4a-Hydroxytetrahydrobiopterin
   tyrosine 3-monooxygenase (EC 1.14.16.2): Bos taurus TH (P17289); Homo sapiens TH (P07101); Mucuna pruriens var. utilis; Rattus norvegicus Th (P04177)
   inhibitors (-): L-Phenylalanine
   cofactors: 6,7-Dimethyl-tetrahydropteridine; Fe2+
61. L-Tryptophan + O2 + Tetrahydrobiopterin <-> 5-Hydroxy-L-tryptophan + 4a-Hydroxytetrahydrobiopterin
   phenylalanine 4-monooxygenase (EC 1.14.16.1): Homo sapiens PAH (P00439); Rattus norvegicus Pah (P04176)
   tryptophan 5-monooxygenase (EC 1.14.16.4): Homo sapiens TPH1 (P17752), TPH2 (Q8IWU9)
   inhibitors (-): Dopamine; L-Phenylalanine
   cofactors: 2-Amino-4-hydroxy-6,7-dimethyltetrahydropteridine; 2-Amino-4-hydroxy-6-methyltetrahydropteridine; Fe2+
62. L-Phenylalanine + O2 + Tetrahydrobiopterin <-> L-Tyrosine + 4a-Hydroxytetrahydrobiopterin
   phenylalanine 4-monooxygenase (EC 1.14.16.1): Dictyostelium discoideum pah (Q54XS1); Homo sapiens PAH (P00439); Rattus norvegicus Pah (P04176)
   activators (+): 1,4-Dithiothreitol; 2-Mercaptoethanol; L-Ascorbate; Thioglycerol; alpha-Tocopherol phosphate
   cofactors: 2-Amino-4-hydroxy-6,7-dimethyltetrahydropteridine; 2-Amino-4-hydroxy-6-methyltetrahydropteridine; Fe2+
63. NADP+ + Tetrahydrobiopterin <-> H+ + NADPH + 6-Lactoyl-5,6,7,8-tetrahydropterin
64. 2 NADP+ + Tetrahydrobiopterin <-> 2 H+ + 2 NADPH + Biopterin
   pteridine reductase (EC 1.5.1.33): Leishmania donovani; Leishmania major PTR1 (Q01782); Leishmania tarentolae PTR1 (P42556)
   inhibitors (-): 2,4-Diamino-6-hydroxymethylpteridine; Folate; Methotrexate; Withaferin A
65. H2O + Creatinine <-> Creatine
   creatininase (EC 3.5.2.10): Pseudomonas putida crnA (P83772)
   inhibitors (-): Guanidine
   cofactors: Zn2+
66. H2O + Creatinine <-> NH3 + N-Methylhydantoin
67. L-Isoleucine + 2-Oxoglutarate <-> L-Glutamate + 3-Methyl-2-oxopentanoate
   branched-chain-amino-acid transaminase (EC 2.6.1.42): Arabidopsis thaliana BCAT3 (Q9M401); Methanococcus aeolicus ilvE (A6UWA0)
   cofactors: Pyridoxal phosphate
68. NAD+ + H2O + L-Isoleucine <-> NADH + H+ + NH3 + (S)-3-Methyl-2-oxopentanoate
69. L-Isoleucine + 2-Oxoglutarate <-> L-Glutamate + (S)-3-Methyl-2-oxopentanoate
   branched-chain-amino-acid transaminase (EC 2.6.1.42): Bacillus anthracis ilvE1 (Q81JD6); Bacillus cereus ilvE (Q84CY6); Bacillus subtilis ilvE (O31461), ilvK (P39576); Rattus norvegicus Bcat1 (P54690)
   activators (+): 1,4-Dithiothreitol
   cofactors: Pyridoxal phosphate
70. NAD+ + H2O + L-Isoleucine <-> NADH + H+ + NH3 + 3-Methyl-2-oxopentanoate
   phenylalanine dehydrogenase (EC 1.4.1.20): Bacillus badius pdh (Q59224); Lysinibacillus sphaericus pdh (P23307); Thermoactinomyces intermedius pdh (P22823)
   valine dehydrogenase (NADP+) (EC 1.4.1.8): Streptomyces fradiae vdh (P40176)
71. H2O + L-Isoleucine + O2 <-> NH3 + H2O2 + 3-Methyl-2-oxopentanoate
   L-amino-acid oxidase (EC 1.4.3.2): Agkistrodon rhodostoma; Bungarus fasciatus; Daboia russelii G8XQX1, P0DI90, P86535; Naja kaouthia P0C2D4; Ophiophagus hannah
   cofactors: FAD
72. NADP+ + 20alpha-Hydroxy-4-pregnen-3-one <-> H+ + NADPH + Progesterone
   20alpha-hydroxysteroid dehydrogenase (EC 1.1.1.149): Homo sapiens AKR1C4 (P17516), AKR1C3 (P42330), AKR1C2 (P52895), AKR1C1 (Q04828); Tetrahymena pyriformis P35430
   estradiol 17beta-dehydrogenase (EC 1.1.1.62): Rattus norvegicus Akr1c1 (Q3MHS3)
   With NAD(+) or NADP(+) as acceptor (EC 1.1.1): Arabidopsis thaliana AKR4C9 (Q0PGJ6); Equus caballus AKR1C23 (Q1XAA8)
73. NAD+ + 20alpha-Hydroxy-4-pregnen-3-one <-> NADH + H+ + Progesterone
   3(or 17)beta-hydroxysteroid dehydrogenase (EC 1.1.1.51): Homo sapiens HSD17B10 (Q99714); Rattus norvegicus Akr1c12 (Q2MHD9)
   3alpha-hydroxysteroid 3-dehydrogenase (EC 1.1.1.357): Homo sapiens
   estradiol 17beta-dehydrogenase (EC 1.1.1.62): Homo sapiens
74. L-Glutamate + N2-Acetyl-L-ornithine <-> L-Ornithine + N-Acetyl-L-glutamate
   glutamate N-acetyltransferase (EC 2.3.1.35): Citrullus lanatus Q3C251; Geobacillus stearothermophilus argJ (Q07908); Methanocaldococcus jannaschii argJ (Q57645); Saccharomyces cerevisiae ARG7 (Q04728); Streptomyces clavuligerus argJ1 (Q9LCS7); Thermotoga neapolitana argJ (Q9Z4S1)
75. 2-Oxoglutarate + N2-Acetyl-L-ornithine <-> L-Glutamate + N-Acetyl-L-glutamate 5-semialdehyde
   acetylornithine transaminase (EC 2.6.1.11): Saccharomyces cerevisiae ARG8 (P18544); Salmonella typhimurium argD (P40732)
   cofactors: Pyridoxal phosphate
76. Carbamoyl phosphate + N2-Acetyl-L-ornithine <-> Phosphate + N-Acetyl-L-citrulline
77. H2O + N2-Acetyl-L-ornithine <-> Acetate + L-Ornithine
   acyl-lysine deacylase (EC 3.5.1.17): Thermus thermophilus lysK (Q8VUS5)
   acetylornithine deacetylase (EC 3.5.1.16): Escherichia coli argE (P23908)
   activators (+): Co2+
   inhibitors (-): Cd2+; F-
   cofactors: Co2+; Zn2+
78. H2O + NADP+ + N6-(L-1,3-Dicarboxypropyl)-L-lysine <-> H+ + L-Glutamate + NADPH + L-2-Aminoadipate 6-semialdehyde
79. NAD+ + H2O + N6-(L-1,3-Dicarboxypropyl)-L-lysine <-> NADH + H+ + L-Glutamate + L-2-Aminoadipate 6-semialdehyde
   saccharopine dehydrogenase (NAD+, L-glutamate-forming) (EC 1.5.1.9): Arabidopsis thaliana LKR/SDH (Q9SMZ4); Glycine max; Oryza sativa; Sorghum bicolor
80. NAD+ + H2O + N6-(L-1,3-Dicarboxypropyl)-L-lysine <-> NADH + H+ + L-Lysine + 2-Oxoglutarate
   saccharopine dehydrogenase (NAD+, L-lysine-forming) (EC 1.5.1.7): Saccharomyces cerevisiae LYS1 (P38998)
   inhibitors (-): Glutarate; L-Leucine; N-Oxaloglycine; Oxaloacetate; Pyruvate
81. H2O + NADP+ + N6-(L-1,3-Dicarboxypropyl)-L-lysine <-> H+ + L-Lysine + NADPH + 2-Oxoglutarate
   saccharopine dehydrogenase (NADP+, L-lysine-forming) (EC 1.5.1.8): Arabidopsis thaliana LKR/SDH (Q9SMZ4); Glycine max; Homo sapiens AASS (Q9UDR5); Oryza sativa; Sorghum bicolor; Zea mays O04709
82. NADP+ + Shikimate <-> H+ + NADPH + 3-Dehydroshikimate
   shikimate dehydrogenase (EC 1.1.1.25): Arabidopsis thaliana EMB3004 (Q9SQT8); Aspergillus nidulans aromA (P07547); Escherichia coli aroE (P15770); Haemophilus influenzae aroE (P43876)
   quinate/shikimate dehydrogenase (EC 1.1.1.282): Escherichia coli ydiB (P0A6D5)
83. 4-Coumaroyl-CoA + Shikimate <-> Coenzyme A + 4-Coumaroylshikimate
   shikimate O-hydroxycinnamoyltransferase (EC 2.3.1.133): Nicotiana tabacum HST (Q8GSM7)
84. PQQ + Shikimate <-> PQQH2 + 3-Dehydroshikimate
85. ATP + Shikimate <-> ADP + Shikimate 3-phosphate
   shikimate kinase (EC 2.7.1.71): Aspergillus nidulans aromA (P07547); Erwinia chrysanthemi aroL (P10880); Escherichia coli aroL (P0A6E1); Helicobacter pylori aroK (P56073), Q5GA17; Methanocaldococcus jannaschii; Mycobacterium tuberculosis aroK (P9WPY3)
   inhibitors (-): 2,4,6-Trinitrobenzenesulfonic acid; 3-Methoxy-4-{[2-({2-methoxy-4-[(4-oxo-2-thioxo-1,3-thiazolidin-5-ylidene)methyl]phenoxy}methyl)benzyl]oxy}benzaldehyde; 5-Bromo-2-(5-{[1-(3,4-dichlorophenyl)-3,5-dioxo-4-pyrazolidinylidene]methyl}-2-furyl)benzoic acid; NaCl; Sodium sulfate; Urea
86. NAD+ + Shikimate <-> NADH + H+ + 3-Dehydroshikimate
   quinate/shikimate dehydrogenase (EC 1.1.1.282): Escherichia coli ydiB (P0A6D5)
87. L-Rhamnose <-> L-Rhamnulose
   L-rhamnose isomerase (EC 5.3.1.14): Escherichia coli
88. L-Rhamnose <-> L-Rhamnofuranose
89. Naringenin <-> Naringenin chalcone
   chalcone isomerase (EC 5.5.1.6): Medicago sativa CHI1 (P28012)
   enzyme (EC ): Medicago sativa
90. O2 + 2-Oxoglutarate + Naringenin <-> H2O + CO2 + Succinate + Apigenin
91. O2 + 2-Oxoglutarate + Naringenin <-> CO2 + Succinate + Dihydrokaempferol
92. UDPglucuronate + 5alpha-Androstane-3alpha-ol-17-one <-> UDP + Androsterone glucuronide
93. NAD+ + 5alpha-Androstane-3alpha-ol-17-one <-> NADH + H+ + 5alpha-Androstane-3,17-dione
   3alpha-hydroxysteroid dehydrogenase (A-specific) (EC 1.1.1.213): Mesocricetus auratus; Rattus norvegicus Akr1c9 (P23457)
   3(or 17)beta-hydroxysteroid dehydrogenase (EC 1.1.1.51): Homo sapiens HSD17B10 (Q99714)
   retinol dehydrogenase (EC 1.1.1.105): Homo sapiens RDH16 (O75452)
   3alpha-hydroxysteroid dehydrogenase (B-specific) (EC 1.1.1.50): Comamonas testosteroni hsdA (P80702); Pseudomonas sp.; Rattus norvegicus
   With NAD(+) or NADP(+) as acceptor (EC 1.1.1): Homo sapiens DHRS9 (Q9BPW9)
   3alpha-hydroxysteroid 3-dehydrogenase (EC 1.1.1.357): Homo sapiens HSD17B6 (O14756), AKR1C2 (P52895)
   carbonyl reductase (NADPH) (EC 1.1.1.184): Mesocricetus auratus Q9Z245
   inhibitors (-): (13E)-(15S)-11alpha,15-Dihydroxy-9-oxoprost-13-enoate; (13E)-(15S)-15-Hydroxy-9-oxoprosta-10,13-dienoate; 13-cis-Retinol; 6alpha-Methylprednisolone; Acetaminophen; Arachidonate; Aspirin; Betamethasone; Citral; Cortisol; Cortisone; Dexamethasone; Ibuprofen; Indomethacin; Meclofenamate; Oxyphenbutazone; Prednisolone; Prednisone; Prostaglandin A2; Prostaglandin B1; Prostaglandin B2; Prostaglandin F1alpha; Prostaglandin F2alpha; Prostaglandin I2; Retinol; Retinol-(cellular-retinol-binding-protein); Salicylate; Thromboxane B2; Tolmetin; Zomepirac
94. NADP+ + 5alpha-Androstane-3alpha-ol-17-one <-> H+ + NADPH + 5alpha-Androstane-3,17-dione
   trans-1,2-dihydrobenzene-1,2-diol dehydrogenase (EC 1.3.1.20): Homo sapiens AKR1C2 (P52895); Oryctolagus cuniculus
   alcohol dehydrogenase (NADP+) (EC 1.1.1.2): Gallus gallus
   aldehyde reductase (EC 1.1.1.21): Gallus gallus
   3alpha-hydroxysteroid dehydrogenase (A-specific) (EC 1.1.1.213): Homo sapiens AKR1C4 (P17516), AKR1C3 (P42330), AKR1C2 (P52895); Mesocricetus auratus; Rattus norvegicus Akr1c9 (P23457)
   3alpha-hydroxysteroid dehydrogenase (B-specific) (EC 1.1.1.50): Bos taurus; Homo sapiens AKR1C4 (P17516); Mus musculus; Rattus norvegicus
   retinol dehydrogenase (EC 1.1.1.105): Homo sapiens RDH16 (O75452)
   carbonyl reductase (NADPH) (EC 1.1.1.184): Gallus gallus; Homo sapiens CBR1 (P16152); Mus musculus Cbr2 (P08074); Oryctolagus cuniculus
   3(or 17)alpha-hydroxysteroid dehydrogenase (EC 1.1.1.209): Mus musculus Akr1c21 (Q91WR5)
   With NAD(+) or NADP(+) as acceptor (EC 1.1.1): Arabidopsis thaliana AKR4C8 (O80944), AKR4C9 (Q0PGJ6); Homo sapiens
   inhibitors (-): (13E)-(15S)-15-Hydroxy-9-oxoprosta-10,13-dienoate; 11-Deoxycorticosterone; 3-Oxo-5beta-cholanate; 3alpha,12alpha-Dihydroxy-5beta-cholanate; 3alpha-Hydroxy-5beta-cholanate; Chenodeoxycholate; Dexamethasone; Hexestrol; Ibuprofen; Indomethacin; Meclofenamate; Medroxyprogesterone; Prostaglandin E2; Salicylate
95. Phosphate + Pyridoxamine <-> H2O + Pyridoxamine phosphate
   pyridoxal phosphatase (EC 3.1.3.74): Homo sapiens
96. ATP + Pyridoxamine <-> ADP + Pyridoxamine phosphate
97. H2O + O2 + Pyridoxamine <-> NH3 + H2O2 + Pyridoxal
98. NADP+ + Coenzyme A + Cinnamaldehyde <-> H+ + NADPH + Cinnamoyl-CoA
99. dTDP-4-amino-4,6-dideoxy-D-glucose + 2-Oxoglutarate <-> L-Glutamate + dTDP-4-dehydro-6-deoxy-D-glucose
   dTDP-4-amino-4,6-dideoxy-D-glucose transaminase (EC 2.6.1.33): Escherichia coli vioA (Q9XCW4); Shigella dysenteriae vioA (Q6U1I3)
   cofactors: Pyridoxal phosphate
100. Acetyl-CoA + dTDP-4-amino-4,6-dideoxy-D-glucose <-> Coenzyme A + dTDP-4-acetamido-4,6-dideoxy-D-glucose
   dTDP-4-amino-4,6-dideoxy-D-glucose acyltransferase (EC 2.3.1.209): Escherichia coli vioB (Q9XCW3)
101. NADP+ + dTDP-L-rhamnose <-> H+ + NADPH + dTDP-4-dehydro-beta-L-rhamnose
   dTDP-4-dehydrorhamnose reductase (EC 1.1.1.133): Aneurinibacillus thermoaerophilus rmlD (Q93F84); Salmonella typhimurium rfbD (P26392)
102. dTDP-L-rhamnose <-> dTDP-L-dihydrostreptose
103. NADP+ + Tropine <-> H+ + NADPH + Tropinone
   tropinone reductase I (EC 1.1.1.206): Cochlearia officinalis TR (A7DY56); Datura stramonium TR1 (P50162)
104. H2O + Pantetheine <-> Cysteamine + (R)-Pantothenate
105. ATP + Pantetheine <-> ADP + 4'-Phosphopantetheine
106. NADP+ + 7,8-Dihydrobiopterin <-> H+ + NADPH + Sepiapterin
   sepiapterin reductase (EC 1.1.1.153): Homo sapiens SPR (P35270); Rattus norvegicus Spr (P18297)
   3alpha(or 20beta)-hydroxysteroid dehydrogenase (EC 1.1.1.53): Dictyostelium discoideum sprA (Q54GP3)
   inhibitors (-): 2-Oxoglutarate; 6-Carboxylpterin; Cd2+; Dicumarol; Ethacrynic acid; Hg2+; Indomethacin; N-Acetylserotonin; Phenobarbital; Propanoate; Pyrazole; Rutin; Zn2+
107. ATP + Coenzyme A + 2-Furoate <-> Diphosphate + AMP + 2-Furoyl-CoA
108. S-Adenosyl-L-methionine + Cytosine (in DNA) <-> S-Adenosyl-L-homocysteine + 5-Methylcytosine (in DNA)
   DNA (cytosine-5-)-methyltransferase (EC 2.1.1.37): Haemophilus parahaemolyticus hhaIM (P05102)
109. ATP + L-Fucose <-> ADP + L-Fucose 1-phosphate
110. L-Fucose <-> L-Fuculose
   L-arabinose isomerase (EC 5.3.1.4): Geobacillus stearothermophilus araA (Q9S467)
   cofactors: Mn2+
111. NAD+ + L-Fucose <-> NADH + H+ + L-Fucono-1,5-lactone
   D-threo-aldose 1-dehydrogenase (EC 1.1.1.122): Sus scrofa
112. NAD+ + H2O + 4-Guanidinobutanal <-> NADH + H+ + 4-Guanidinobutanoate
   aldehyde dehydrogenase (NAD+) (EC 1.2.1.3): Homo sapiens ALDH9A1 (P49189)
113. CO2 + 4-Guanidinobutanal <-> 5-Guanidino-2-oxopentanoate
114. NADP+ + L-Gulono-1,4-lactone <-> H+ + NADPH + D-Glucurono-3,6-lactone
   alcohol dehydrogenase (NADP+) (EC 1.1.1.2): Gallus gallus
   aldehyde reductase (EC 1.1.1.21): Oryctolagus cuniculus AKR1B1 (P15122)
115. H2O + L-Gulono-1,4-lactone <-> L-Gulonate
   gluconolactonase (EC 3.1.1.17): Rattus norvegicus
   cofactors: Mn2+
116. O2 + L-Gulono-1,4-lactone <-> H2O2 + L-xylo-Hexulonolactone
117. NAD+ + UDP-N-acetylmuramate <-> NADH + H+ + UDP-N-acetyl-3-(1-carboxyvinyl)-D-glucosamine
118. ATP + L-Alanine + UDP-N-acetylmuramate <-> ADP + Phosphate + UDP-N-acetylmuramoyl-L-alanine
   UDP-N-acetylmuramate---L-alanine ligase (EC 6.3.2.8): Escherichia coli murC (P17952)
   activators (+): Ammonium sulfate
   cofactors: Mg2+
119. NADP+ + UDP-N-acetylmuramate <-> H+ + NADPH + UDP-N-acetyl-3-(1-carboxyvinyl)-D-glucosamine
   UDP-N-acetylmuramate dehydrogenase (EC 1.3.1.98): Escherichia coli murB (P08373)
   activators (+): Cs+; K+; NH4+; Na+; Rb+
   inhibitors (-): 3'-NADP+; 3-Acetylpyridine adenine dinucleotide phosphate; ADP; ADPribose; NHXDP+; Nicotinamide 1,N6-ethenoadenine dinucleotide phosphate; UDP; Uridine diphospho-N-acetylmuramic acid; thio-NADP+
120. NAD+ + H2O + 4-Trimethylammoniobutanal <-> NADH + H+ + 4-Trimethylammoniobutanoate
   4-trimethylammoniobutyraldehyde dehydrogenase (EC 1.2.1.47): Homo sapiens ALDH9A1 (P49189); Rattus norvegicus Aldh9a1 (Q9JLJ3)
121. Glycine + 4-Trimethylammoniobutanal <-> 3-Hydroxy-N6,N6,N6-trimethyl-L-lysine
122. H2O + 3-Deoxy-D-manno-octulosonate 8-phosphate <-> Phosphate + 3-Deoxy-D-manno-octulosonate
   3-deoxy-manno-octulosonate-8-phosphatase (EC 3.1.3.45): Escherichia coli kdsC (A0A140N5J7), kdsC (P0ABZ4)
   activators (+): Co2+; Mg2+
   inhibitors (-): Cl-; Ethylenediaminetetraacetic acid
   cofactors: Mg2+
123. Phosphate + 3-Deoxy-D-manno-octulosonate 8-phosphate <-> Phosphoenolpyruvate + H2O + D-Arabinose 5-phosphate
   3-deoxy-8-phosphooctulonate synthase (EC 2.5.1.55): Aquifex pyrophilus kdsA (Q8GLK7); Escherichia coli kdsA (P0A715); Helicobacter pylori kdsA (P56060), kdsA (Q9ZN55)
   3-deoxy-7-phosphoheptulonate synthase (EC 2.5.1.54): Pyrococcus furiosus
   activators (+): Cd2+; Mn2+
   inhibitors (-): 1,10-Phenanthroline; Ethylenediaminetetraacetic acid; Pyridine 2,6-dicarboxylate
   cofactors: Cd2+; Co2+; Cu2+; Zn2+
124. NADP+ + GDP-D-rhamnose <-> H+ + NADPH + GDP-4-dehydro-D-rhamnose
125. NAD+ + GDP-D-rhamnose <-> NADH + H+ + GDP-4-dehydro-D-rhamnose
126. (9Z)-(13S)-12,13-Epoxyoctadeca-9,11,15-trienoate <-> (15Z)-12-Oxophyto-10,15-dienoate
127. D-erythro-1-(Imidazol-4-yl)glycerol 3-phosphate <-> H2O + 3-(Imidazol-4-yl)-2-oxopropyl phosphate
128. L-Glutamate + 1-(5'-Phosphoribosyl)-5-amino-4-imidazolecarboxamide + D-erythro-1-(Imidazol-4-yl)glycerol 3-phosphate <-> L-Glutamine + N-(5'-Phospho-D-1'-ribulosylformimino)-5-amino-1-(5''-phospho-D-ribosyl)-4-imidazolecarboxamide
   Pentosyltransferases (EC 2.4.2): Saccharomyces cerevisiae HIS7 (P33734)
   Ammonia-lyases (EC 2.4.2 4.3.1): Thermotoga maritima hisF (Q9X0C6), hisH (Q9X0C8)
   inhibitors (-): L-Albizziine; Phosphoarabinitolyl-formimino-AICAR-phosphate; Phosphoribitolyl-formimino-AICAR-phosphate
129. H+ + Hydrogencarbonate + Cyanate <-> CO2 + Carbamate
130. ATP + Acetyl-CoA + Hydrogencarbonate <-> ADP + Phosphate + Malonyl-CoA
   acetyl-CoA carboxylase (EC 6.4.1.2): Alopecurus myosuroides; Elaeis guineensis; Escherichia coli accD (P0A9Q5), accA (P0ABD5), accB (P0ABD8), accC (P24182); Festuca rubra; Gallus gallus ACAC (P11029); Homo sapiens ACACB (O00763), ACACA (Q13085); Rattus norvegicus Acacb (Q1HEC0); Zea mays
   biotin carboxylase (EC 2.1.3.15 6.3.4.14): Mycobacterium tuberculosis accD4 (O53578), accE5 (P96886), accA3 (P96890), accD5 (P9WQH7)
   activators (+): Citrate
   inhibitors (-): Fluazifop; Moiramide B; Palmitoyl-CoA; Quizalofop
   cofactors: Biotin; Mg2+
131. ATP + Hydrogencarbonate + Propanoyl-CoA <-> ADP + Phosphate + (S)-2-Methyl-3-oxopropanoyl-CoA
   propionyl-CoA carboxylase (EC 6.4.1.3): Homo sapiens PCCA (P05165), PCCB (P05166)
   acetyl-CoA carboxylase (EC 6.4.1.2): Alopecurus myosuroides; Festuca rubra; Zea mays
132. ATP + Aminoimidazole ribotide + Hydrogencarbonate <-> ADP + Phosphate + 5-carboxyamino-1-(5-phospho-D-ribosyl)imidazole
   5-(carboxyamino)imidazole ribonucleotide synthase (EC 6.3.4.18): Escherichia coli purK (P09029), purT (P33221)
133. ATP + Hydrogencarbonate + 3-Methylcrotonyl-CoA <-> ADP + Phosphate + trans-3-Methylglutaconyl-CoA
   methylcrotonoyl-CoA carboxylase (EC 6.4.1.4): Pisum sativum; Solanum tuberosum; Zea mays B6SKB7
   activators (+): Mg2+
   inhibitors (-): Acetoacetyl-CoA; Phenylglyoxal
   cofactors: Biotin; Mg2+
134. ATP + Urea + Hydrogencarbonate <-> ADP + Phosphate + Urea-1-carboxylate
   urea carboxylase (EC 6.3.4.6): Oleomonas sagaranensis
135. 2 ATP + H2O + L-Glutamine + Hydrogencarbonate <-> 2 ADP + Phosphate + L-Glutamate + Carbamoyl phosphate
   carbamoyl-phosphate synthase (ammonia) (EC 6.3.4.16): Mus musculus Cps1 (Q8C196)
   carbamoyl-phosphate synthase (glutamine-hydrolysing) (EC 6.3.5.5): Bacillus subtilis pyrAA (P25993), pyrAB (P25994); Escherichia coli carB (P00968), carA (P0A6F1); Geobacillus stearothermophilus; Mesocricetus auratus CAD (P08955)
   activators (+): 5-Phospho-alpha-D-ribose 1-diphosphate; GTP; K+; Mg2+
   inhibitors (-): UTP
   cofactors: Mg2+
136. Pyruvate + ATP + Hydrogencarbonate <-> ADP + Phosphate + Oxaloacetate
   pyruvate carboxylase (EC 6.4.1.1): Bacillus thermodenitrificans pycA (Q05FZ3); Homo sapiens PC (P11498); Mustela vison; Saccharomyces cerevisiae PYC1 (P11154)
   activators (+): Acetyl-CoA; K+
   cofactors: Mg2+
137. H+ + NADPH + O2 + Toluene <-> H2O + NADP+ + o-Cresol
138. Fumarate + Toluene <-> Benzylsuccinate
139. Toluene <-> 4-Cresol
140. NADP+ + Morphine <-> H+ + NADPH + Morphinone
   morphine 6-dehydrogenase (EC 1.1.1.218): Cavia porcellus
   inhibitors (-): Cadmium chloride; Phenylarsine oxide
141. NAD+ + Morphine <-> NADH + H+ + Morphinone
   morphine 6-dehydrogenase (EC 1.1.1.218): Cavia porcellus
   inhibitors (-): Cadmium chloride; Phenylarsine oxide
142. L-Selenocysteine + Reduced acceptor <-> L-Alanine + Acceptor + Selenide
   selenocysteine lyase (EC 4.4.1.16): Arabidopsis thaliana NFS2 (Q93WX6), ABA3 (Q9C5X8); Mus musculus Scly (Q9JLI6)
   activators (+): CpSufE
   cofactors: Pyridoxal phosphate
143. S-Adenosyl-L-methionine + L-Selenocysteine <-> S-Adenosyl-L-homocysteine + Se-Methyl-L-selenocysteine
   selenocysteine Se-methyltransferase (EC 2.1.1.280): Astragalus bisulcatus SMTA (P56707); Escherichia coli mmuM (Q47690)
144. H2O + 3-alpha(S)-Strictosidine <-> Tryptamine + Secologanin
145. H2O + 3-alpha(S)-Strictosidine <-> D-Glucose + Strictosidine aglycone
146. NAD+ + (R)-1-Aminopropan-2-ol <-> NADH + H+ + Aminoacetone
147. ATP + (R)-1-Aminopropan-2-ol + Adenosyl cobyrinate hexaamide <-> ADP + Phosphate + Adenosyl cobinamide
148. (R)-1-Aminopropan-2-ol + Adenosyl cobyrinate hexaamide <-> H2O + Adenosyl cobinamide
149. Cycloeucalenol <-> Obtusifoliol
150. Acceptor + (S)-Reticuline <-> Reduced acceptor + 1,2-Dehydroreticuline
151. O2 + (S)-Reticuline <-> H2O2 + (S)-Scoulerine
152. Oxidized glutathione + Protein dithiol <-> 2 Reduced glutathione + Protein disulfide
153. NADP+ + Sinapyl alcohol <-> H+ + NADPH + Sinapoyl aldehyde
   cinnamyl-alcohol dehydrogenase (EC 1.1.1.195): Arabidopsis thaliana CAD8 (Q02972); Oryza sativa CAD2 (Q6ZHS4); Populus tremuloides Q94G59
   cofactors: Zn2+
154. 2 H+ + 2 NADPH + O2 + Pentachlorophenol <-> Cl- + H2O + 2 NADP+ + Tetrachlorohydroquinone
   pentachlorophenol monooxygenase (EC 1.14.13.50): Sphingobium chlorophenolicum pcpB (P42535)
155. 3-Isopropylmalate <-> H2O + 2-Isopropylmaleate
   3-isopropylmalate dehydratase (EC 4.2.1.33): Methanocaldococcus jannaschii leuC (P81291), leuD (Q58673)
156. NAD+ + 3-Isopropylmalate <-> NADH + H+ + 3-Carboxy-4-methyl-2-oxopentanoate
157. NADP+ + 4-Coumaryl alcohol <-> H+ + NADPH + 4-Hydroxycinnamyl aldehyde
   cinnamyl-alcohol dehydrogenase (EC 1.1.1.195): Arabidopsis thaliana CAD4 (P48523), CAD8 (Q02972), CAD2 (Q9SJ25)
   cofactors: Zn2+
158. H+ + NADPH + O2 + Anhydrotetracycline <-> H2O + NADP+ + 12-Dehydrotetracycline
159. 3-Indoleacetaldoxime <-> H2O + 3-Indoleacetonitrile
   Ammonia-lyases (EC 4.3.1): Rhodococcus globerulus oxd (Q76EV4)
160. Pyruvate + (2-Aminoethyl)phosphonate <-> L-Alanine + 2-Phosphonoacetaldehyde
161. (2-Aminoethyl)phosphonate <-> N-Monomethyl-2-aminoethylphosphonate
162. CTP + (2-Aminoethyl)phosphonate <-> Diphosphate + CMP-2-aminoethylphosphonate
163. (2S,3S)-3-Hydroxy-2-methylbutanoyl-CoA <-> H2O + 2-Methylbut-2-enoyl-CoA
   enoyl-CoA hydratase (EC 4.2.1.17): Homo sapiens ECHS1 (P30084)
164. NAD+ + (2S,3S)-3-Hydroxy-2-methylbutanoyl-CoA <-> NADH + H+ + 2-Methylacetoacetyl-CoA
   3-hydroxy-2-methylbutyryl-CoA dehydrogenase (EC 1.1.1.178): Rattus norvegicus
165. H2O + 2-Methylprop-2-enoyl-CoA <-> (S)-3-Hydroxyisobutyryl-CoA
   enoyl-CoA hydratase (EC 4.2.1.17): Homo sapiens ECHS1 (P30084)
166. NADP+ + CDP-3,6-dideoxy-D-glucose <-> H+ + NADPH + CDP-4-dehydro-3,6-dideoxy-D-glucose
167. CDP-3,6-dideoxy-D-glucose <-> CDP-3,6-dideoxy-D-mannose
168. NAD+ + 4-Hydroxyphenylethanol <-> NADH + H+ + 4-Hydroxyphenylacetaldehyde
169. NADP+ + (R)-2,3-Dihydroxy-3-methylbutanoate <-> H+ + NADPH + (S)-2-Acetolactate
   ketol-acid reductoisomerase [NAD(P)+] (EC 1.1.1.383): Ignisphaera aggregans ilvC (E0SRA9)
   ketol-acid reductoisomerase (EC 1.1.1.86): Escherichia coli ilvC (P05793)
   inhibitors (-): (2S)-2,3-Dihydroxy-3-methylbutanoate; (R)-2-Hydroxy-2-methyl-3-oxobutanoate; 2,3-Dihydroxy-3-methylbutanoate; 2-Hydroxy-2-methylpropionate; 3-Aminopyridine NADP; Mn2+
   cofactors: Mg2+
170. (R)-2,3-Dihydroxy-3-methylbutanoate <-> H2O + alpha-Ketovaline
171. NADP+ + (R)-2,3-Dihydroxy-3-methylbutanoate <-> H+ + NADPH + 3-Hydroxy-3-methyl-2-oxobutanoate
   ketol-acid reductoisomerase (EC 1.1.1.86): Escherichia coli ilvC (P05793)
   cofactors: Mg2+; Mn2+
172. 2-Oxoglutarate + N6-Acetyl-LL-2,6-diaminoheptanedioate <-> L-Glutamate + N-Acetyl-L-2-amino-6-oxopimelate
173. H2O + N6-Acetyl-LL-2,6-diaminoheptanedioate <-> Acetate + LL-2,6-Diaminoheptanedioate
174. 2-Oxoglutarate + N-Succinyl-LL-2,6-diaminoheptanedioate <-> L-Glutamate + N-Succinyl-2-L-amino-6-oxoheptanedioate
175. H2O + N-Succinyl-LL-2,6-diaminoheptanedioate <-> Succinate + LL-2,6-Diaminoheptanedioate
   succinyl-diaminopimelate desuccinylase (EC 3.5.1.18): Escherichia coli dapE (P0AED7); Haemophilus influenzae dapE (P44514); Salmonella typhimurium
   activators (+): Co2+; Zn2+
   inhibitors (-): DD-2,6-Diaminoheptanedioate; meso-2,6-Diaminoheptanedioate
   cofactors: Zn2+
176. 2-Hydroxy-2-hydropyrone-4,6-dicarboxylate <-> 4-Carboxy-2-hydroxymuconate semialdehyde
177. NAD+ + 2-Hydroxy-2-hydropyrone-4,6-dicarboxylate <-> NADH + H+ + 2-Pyrone-4,6-dicarboxylate
178. NADP+ + 2-Hydroxy-2-hydropyrone-4,6-dicarboxylate <-> H+ + NADPH + 2-Pyrone-4,6-dicarboxylate
179. NADP+ + (3R)-3-Hydroxybutanoyl-[acyl-carrier protein] <-> H+ + NADPH + Acetoacetyl-[acp]
   3-oxoacyl-[acyl-carrier-protein] reductase (EC 1.1.1.100): Spinacia oleracea
180. (3R)-3-Hydroxybutanoyl-[acyl-carrier protein] <-> H2O + But-2-enoyl-[acyl-carrier protein]
   3-hydroxyoctanoyl-[acyl-carrier-protein] dehydratase (EC 4.2.1.59): Spinacia oleracea
181. (3R)-3-Hydroxypalmitoyl-[acyl-carrier protein] <-> H2O + trans-Hexadec-2-enoyl-[acp]
   3-hydroxyoctanoyl-[acyl-carrier-protein] dehydratase (EC 4.2.1.59): Spinacia oleracea
182. NADP+ + (3R)-3-Hydroxypalmitoyl-[acyl-carrier protein] <-> H+ + NADPH + 3-Oxohexadecanoyl-[acp]
183. H2O + UDP-2,3-bis(3-hydroxytetradecanoyl)glucosamine <-> UMP + 2,3-Bis(3-hydroxytetradecanoyl)-beta-D-glucosaminyl 1-phosphate
184. Holo-[acyl-carrier protein] + UDP-2,3-bis(3-hydroxytetradecanoyl)glucosamine <-> (3R)-3-Hydroxytetradecanoyl-[acyl-carrier protein] + UDP-3-O-(3-hydroxytetradecanoyl)-D-glucosamine
   UDP-3-O-(3-hydroxymyristoyl)glucosamine N-acyltransferase (EC 2.3.1.191): Escherichia coli lpxD (P21645)
   inhibitors (-): (R)-3-Hydroxylauroyl-methylphosphopantetheine; Ca2+; Mg2+; UDP-2-N-[(R)-3-hydroxymyristoyl]-alpha-D-glucosamine
185. 2,3-Bis(3-hydroxytetradecanoyl)-beta-D-glucosaminyl 1-phosphate + UDP-2,3-bis(3-hydroxytetradecanoyl)glucosamine <-> UDP + 2,3,2',3'-Tetrakis(3-hydroxytetradecanoyl)-D-glucosaminyl-1,6-beta- D-glucosamine 1-phosphate
   lipid-A-disaccharide synthase (EC 2.4.1.182): Escherichia coli lpxB (P10441)